Models for RNA-mediated end-joining repair pathways (R-NHEJ and R-MMEJ) in mammalian cells
The multiple layers of RNA response in double-strand break repair. Yilin Lu, et al. Exp Mol Med. 2025 Nov;57(11). PMC12686478, F1

a Model for R-NHEJ. An endogenous nascent RNA transcript generated from a gene that later experiences a DSB serves as a bridge, facilitating broken-end proximity by forming RNA:DNA hybrids through base complementarity with the DNA ends. Core NHEJ factors, including Ku70/80, DNA-PKcs and Lig IV, then bind to the DNA ends to protect them and initiate downstream repair. DNA ligase mediates ligation, while Pol η (right) may contribute gap filling through its RT activity. b An RNA transcript bridges the broken DNA ends via sequence complementarity while skipping intronic sequences (orange). This RNA bridge brings exon-derived microhomologies (blue) into proximity to facilitate MMEJ. After end resection, DNA polymerase θ fills in (dashed green lines) the gaps using DNA templates (left) or potentially both DNA and RNA templates via its RT activity (right). Both R-NHEJ and R-MMEJ occur in cells with wild-type RNase H levels, although overexpression of RNase H1 reduces their efficiency
